C1 Metabolic Cycle degradation pathway (EAWAG Biocatalysis/Biodegradation Database)

Methane, also known as natural gas, is produced biologically from carbon dioxide by a series of 2-electron reductions in a process known as methanogenesis. It is estimated that 1015g methane is produced annually by methanogenic bacteria, or methanogens, worldwide. Methanogens are strictly anaerobic and produce methane in environments such as sediments, rice paddies and the guts of ruminant organisms.
In some environments, such as lakes, it has been observed that 90% of biogenic methane is oxidized before reaching the atmosphere. Methane is biologically oxidized in aerobic environments, such as the upper regions of lakes, by a series of 2-electron oxidation reactions known collectively as methanotrophic metabolism, or methanotrophy. The environmental coupling of methanogenesis and methanotrophy leads to a high turnover global cycle of C1 compounds. C1 fragments from many sources are metabolized by disparate bacteria and ultimately feed into the global C1 cycle shown below. UM-BBD pathways frequently produce C1 compounds. Links to many of them are found at the bottom of C1 compound pages.

Reactions in order from the starting compound:
1. Methane (C) + NADH + H+ + O2 => Methanol (CO) + NAD+ + H2O; catalysed by soluble methane monooxygenase (EC 1.14.13.25); reference: Rosenzweig AC, Frederick CA, Lippard SJ, Nordlund P. Nature (1993) 366(6455): 537-43.
2. Methanol (CO) + cytochrome cL => Formaldehyde (C=O) + reduced cytochrome cL; catalysed by methanol dehydrogenase (EC 1.1.2.7); rule bt0001: primary Alcohol to Aldehyde; reference: Xia Z, Dai W, Zhang Y, White SA, Boyd GD, Mathews FS. J Mol Biol (1996) 259(3): 480-501.
3. Formaldehyde (C=O) + NAD+ + H2O => Formate ([O-]C=O) + NADH + 2H+; catalysed by glutathione-independent formaldehyde dehydrogenase (EC 1.2.1.46); rule bt0003: Aldehyde to Carboxylate; reference: van Ophem PW, Van Beeumen J, Duine JA. Eur J Biochem (1992) 206(2): 511-8.
4. Formaldehyde (C=O) + glutathione => S-Hydroxymethylglutathione; catalysed by S-(hydroxymethyl)glutathione synthase (EC 4.4.1.22); reference: Goenrich M, Bartoschek S, Hagemeier CH, Griesinger C, Vorholt JA. J Biol Chem (2002) 277(5): 3069-72.
5. Formate ([O-]C=O) + NAD+ => Carbon Dioxide (O=C=O) + NADH + H+; catalysed by formate dehydrogenase (EC 1.2.1.2); reference: Lamzin VS, Aleshin AE, Strokopytov BV, Yukhnevich MG, Popov VO, Harutyunyan EH, Wilson KS. Eur J Biochem (1992) 206(2): 441-52.
6. S-Hydroxymethylglutathione + NAD(P)+ => S-Formylglutathione (N[C@@H](CCC(=O)N[C@@H](CSC=O)C(=O)NCC([O-])=O)C([O-])=O) + NAD(P)H + H+; catalysed by S-(hydroxymethyl)glutathione dehydrogenase (EC 1.1.1.284); reference: van Ophem, P. W., & Duine, J. A. (1994). NAD- and co-substrate (GSH or factor)-dependent formaldehyde dehydrogenases from methylotrophic microorganisms act as a class III alcohol dehydrogenase. FEMS Microbiol. Lett., 116, 87-94.
7. S-Formylglutathione (N[C@@H](CCC(=O)N[C@@H](CSC=O)C(=O)NCC([O-])=O)C([O-])=O) + H2O => Formate ([O-]C=O) + Glutathione + H+; catalysed by S-formylglutathione hydrolase (EC 3.1.2.12); reference: Harms N, Ras J, Reijnders WN, van Spanning RJ, Stouthamer AH. J Bacteriol (1996) 178(21): 6296-9.
Shares reactions with the pathways: Hexahydro-1,3,5-trinitro-1,3,5-triazine.

Text map:
                                 from the
                           Organomercury Pathway
                                     |
                                     |
                                     |
                                     v
                                  Methane
                                 /       ^
                                /         \
                       methane /           \ Methanogenesis
                monooxygenase /             \ Pathway Map
                             /               \
       from the             v                 \
   DME & Malathion --->Methanol          Carbon Dioxide<--- from many pathways
       Pathways            |                   ^
                           |                   |
                  methanol |                   | formate
             dehydrogenase |                   | dehydrogenase
                           |   formaldehyde    |
         from many         v   dehydrogenase   |
         pathways --->Formaldehyde--------->Formate<--- from many pathways
                           |                   ^
                           |                   |
                           |                   |
        S-(hydroxymethyl)- |                   | S-formylglutathione
      glutathione synthase |                   | hydrolase
                           | S-(hydroxymethyl)-|
                           |    glutathione    |
                           v   dehydrogenase   |
                    S-Hydroxymethyl- ----> S-Formyl-
                      glutathione         glutathione